Organism: Homo sapiens

Regulation collected from pathway and interaction resources:
ETS1 (Protein C-ets-1) induces transcription of [this gene product] [ExTRI, GEREDB, NTNU.Curated, PAZAR, TFactS, TRRD, TRRUST, DoRothEA confidence A; PMID 10438459, 10571019, 10646865, 10749681, 8900148]
AR (Androgen receptor) regulates transcription of [this gene product] [HTRIdb; PMID 20610535]
FOXP3 (Forkhead box protein P3) regulates transcription of [this gene product] [HTRIdb; PMID 20554955]
JUN (Transcription factor Jun) induces transcription of [this gene product] [ExTRI, NTNU.Curated; PMID 10438459]

Intercellular roles and location: extracellular, intracellular, secreted, transmembrane, transmembrane predicted

Target: MGAT5
Identifier: Q09328
Protein name: Alpha-1,6-mannosylglycoprotein 6-beta-N-acetylglucosaminyltransferase A